SENP6 (Homo sapiens): relations recorded in Comparative Toxicogenomics Database
Pathway Commons computed the links between genes from records about chemicals. Many just mean that two genes share a chemical or a treatment in the cited papers.

SENP6 has its expression controlled by NOG [PMID 27188386].
SENP6 has its state changed by OGA.
SENP6 is affected by FR900359 [PMID 37730182]; Mercury [PMID 16823088]; N-ethylmaleimide [PMID 26060329]; Resveratrol [PMID 23557933]; acrolein [PMID 32699268]; alpha-pinene [PMID 32699268]; aristolochic acid A [PMID 33212167]; atrazine [PMID 22378314]; benzo[a]pyrene [PMID 20064835]; bisphenol A [PMID 22576693, 31601247, 33221593, 34947998]; butanal [PMID 26079696]; cadmium dichloride [PMID 26472689]; caffeine [PMID 35688186]; clorgyline [PMID 19691856]; copper(II) sulfate [PMID 19549813]; coumarin [PMID 35688186]; cyclosporin A [PMID 20106945, 25562108]; deguelin [PMID 33512557]; dorsomorphin [PMID 27188386]; enzyme inhibitor [PMID 23301498]; fulvestrant [PMID 31601247]; irinotecan [PMID 18927307]; methyl methanesulfonate [PMID 23649840]; methylmercury chloride [PMID 28001369]; ozone [PMID 32699268].
SENP6 is affected by panobinostat [PMID 26733615]; paracetamol [PMID 21420995, 33387578]; pentanal [PMID 26079696]; perfluorooctane-1-sulfonic acid [PMID 27153767]; phenylmercury acetate [PMID 26272509, 27188386]; rotenone [PMID 33512557]; sunitinib [PMID 31533062]; trichostatin A [PMID 24935251, 28542535]; valproic acid [PMID 17963808, 21427059, 23179753, 24383497, 24935251, 25192806 and 5 more]; volatile organic compound [PMID 32699268]; vorinostat [PMID 22083351].
SENP6 is in a complex with SUMO2.